Possible Homo sapiens genes, matched automatically to the figure's text: ACE2, IL6, IL1B, CCL2, TNF, CRP, PLG, TF, TFPI
Possible Mus musculus genes, matched automatically to the figure's text: Ace2, Il6, Ccl2, Tnf, Crp, Plg, Tfpi

Caption: Following entry of severe acute respiratory syndrome coronavirus 2 (SARS-CoV-2) into the host endothelial cell by binding to the angiotensin-converting enzyme 2 (ACE2) receptor, the expression and enzymatic activity of ACE2 are reduced, resulting in increased vascular permeability and tissue factor (TF) expression in subendothelial cells, as well as in leukocytes and platelets, which triggers coagulation. ACE2 can exert antithrombotic effects through various mechanisms, including the renin–angiotensin pathway, in which angiotensin I is converted by angiotensin-converting enzyme to angiotensin II (Ang II), which is then broken down by ACE2 to angiotensin 1–7 (Ang 1–7). Reduction in the expression of ACE2 leads to an increase in the level of Ang II, which stimulates the expression of plasminogen activator inhibitor 1 (PAI-1) in various cells, including smooth muscle cells, endothelial cells and adipocytes. The increase in PAI-1 levels results in hypofibrinolysis. Endothelial cell activation or dysfunction results in a generalized inflammatory state, characterized by high levels of inflammatory cytokines, release of von Willebrand factor (vWF) and increased endothelial cell-surface expression of adhesion molecules such as P-selectin, promoting thrombus formation and leukocyte recruitment. Inflammation is an important driver of thrombosis, through several mechanisms. Inflammatory cytokines and viral-specific Toll-like receptors (TLRs) induce TF expression in monocytes, resulting in activation of the coagulation cascade. Platelet activation by TLR signalling results in increased platelet reactivity and platelet aggregation. Activation of neutrophils results in the release of neutrophil extracellular traps (NETosis), leading to activation of coagulation and providing a scaffold for the adhesion of platelets, red blood cells and platelet-adhesion molecules. In parallel, activation of coagulation via TF also results in thrombin generation and the formation of fibrin, which allows crosslinking of platelets and other cellular constituents and results in occlusive thrombus formation. CCL2, CC-motif chemokine 2; COVID-19, coronavirus disease 2019; CRP, C-reactive protein; DAMP, damage-associated molecular pattern; FIXa, activated factor IX; FVIIa, activated factor VII; FVIIIa, activated factor VIII; FXa, activated factor X; HIF, hypoxia-inducible factor; ICAM, intercellular adhesion molecule; RANTES, regulated on activation, normal T expressed and secreted; TFPI, tissue factor pathway inhibitor; TMPRSS, transmembrane serine protease 2; TNF, tumour necrosis factor; tPA, tissue plasminogen activator; VCAM, vascular cell adhesion molecule.
Paper: Current and novel biomarkers of thrombotic risk in COVID-19: a Consensus Statement from the International COVID-19 Thrombosis Biomarkers Colloquium. Diana A. Gorog, et al. Nat Rev Cardiol. 2022;19(7):475-495. PMC8757397, F1
Pathway figure: Pathophysiology of COVID-19-associated coagulopathy
